Curated chemical-gene interactions, Comparative Toxicogenomics Database
Organism: Rattus norvegicus

Effects on cell and tissue processes:
- the compound affects electron transport chain, in Liver, Mitochondria (PMID 2574998)

Compound: AK 135 (MeSH C053314)
